Curated chemical-gene interactions, Comparative Toxicogenomics Database
Organism: Homo sapiens

The compound binds to protein:
- GALE (PMID 25526675)

The compound results in increased expression of mRNA:
- PPARGC1A (PMID 23056435)

Interactions in context:
- [NADP co-treated with the compound co-treated with Phosphoadenosine Phosphosulfate] promotes the reaction [[Enzymes and Coenzymes results in increased metabolism of diosbulbin B] inhibits the reaction [ABCB11 protein results in increased transport of Taurodeoxycholic Acid]] (PMID 35101544)
- [NADP co-treated with the compound co-treated with Phosphoadenosine Phosphosulfate] promotes the reaction [[Enzymes and Coenzymes results in increased metabolism of saikogenin A analog] inhibits the reaction [ABCB11 protein results in increased transport of Taurodeoxycholic Acid]] (PMID 35101544)
- [NADP co-treated with the compound co-treated with Phosphoadenosine Phosphosulfate] promotes the reaction [[Enzymes and Coenzymes results in increased metabolism of saikogenin A] inhibits the reaction [ABCB11 protein results in increased transport of Taurodeoxycholic Acid]] (PMID 35101544)
- B3GAT3 protein binds to the compound (PMID 11986319)
- the compound inhibits the reaction [Diacetyl results in decreased activity of B3GAT3 protein] (PMID 11986319)
- [the compound co-treated with UGT1A1 protein] results in increased glucuronidation of Labetalol (PMID 18098064)
- [the compound co-treated with UGT1A3 protein] results in increased metabolism of Lithocholic Acid (PMID 36473578)
- Fluconazole inhibits the reaction [[the compound co-treated with UGT2B7 protein] results in increased glucuronidation of Labetalol] (PMID 18098064)
- [the compound co-treated with UGT2B7 protein] results in increased glucuronidation of Labetalol (PMID 18098064)
- [the compound co-treated with UGT2B7 protein] results in increased metabolism of hyodeoxycholic acid (PMID 36473578)
- [the compound co-treated with NAD] binds to UXS1 protein (PMID 25526675)

Effects on cell and tissue processes:
- the compound metabolite promotes the reaction [bromfenac results in decreased cellular metabolic process], in Hep G2 Cells (PMID 38331335)
- the compound metabolite promotes the reaction [TAK-875 results in decreased cellular metabolic process], in Hep G2 Cells (PMID 38331335)
- [the compound metabolite promotes the reaction [TAK-875 results in decreased cellular metabolic process]] which results in increased abundance of TAK-875 metabolite, in Hep G2 Cells (PMID 38331335)
- [Methotrexate affects pyrimidine nucleotide metabolic process] which results in decreased abundance of the compound, in Lymphocytes, Cell Line, Tumor (PMID 36531023)
- [epigallocatechin gallate affects regulation of cellular metabolic process] which results in decreased abundance of the compound, in HT29 Cells (PMID 32512070)
- [Zoledronic Acid affects regulation of cellular metabolic process] which results in increased abundance of the compound, in Kidney Tubules, Proximal, Epithelial Cells, Cell Line (PMID 28871336)
- [[Plasticizers co-treated with Cosmetics co-treated with Flame Retardants co-treated with perfluorooctanoic acid co-treated with Phytoestrogens] affects uridine metabolic process] which affects the abundance of the compound, in MCF-7 Cells (PMID 33325755)
- [sodium arsenite affects uridine metabolic process] which results in increased abundance of the compound, in Hep G2 Cells (PMID 38734222)
- [NADP co-treated with the compound] results in increased xenobiotic glucuronidation, in Microsomes, Liver (PMID 27213244)
- [[NADP co-treated with the compound] results in increased xenobiotic glucuronidation] which results in increased glucuronidation of bisphenol S, in Microsomes, Liver (PMID 27213244)
- [[Aroclors co-treated with Glutathione co-treated with the compound co-treated with Phosphoadenosine Phosphosulfate] results in increased xenobiotic metabolic process] inhibits the reaction [4-cumylphenol inhibits the reaction [Stanozolol binds to and results in increased activity of AR protein]], in Bone and Bones, Cell Line, Tumor (PMID 29162470)
- [[Aroclors co-treated with Glutathione co-treated with the compound co-treated with Phosphoadenosine Phosphosulfate] results in increased xenobiotic metabolic process] inhibits the reaction [4-tert-octylphenol binds to and results in increased activity of ESR1 protein], in Bone and Bones, Cell Line, Tumor (PMID 29162470)
- [[Aroclors co-treated with Glutathione co-treated with the compound co-treated with Phosphoadenosine Phosphosulfate] results in increased xenobiotic metabolic process] inhibits the reaction [4-tert-octylphenol inhibits the reaction [Stanozolol binds to and results in increased activity of AR protein]], in Bone and Bones, Cell Line, Tumor (PMID 29162470)
- [[Aroclors co-treated with Glutathione co-treated with the compound co-treated with Phosphoadenosine Phosphosulfate] results in increased xenobiotic metabolic process] inhibits the reaction [Aroclors promotes the reaction [Methoxychlor binds to and results in increased activity of ESR1 protein]], in Bone and Bones, Cell Line, Tumor (PMID 29162470)
- [[Aroclors co-treated with Glutathione co-treated with the compound co-treated with Phosphoadenosine Phosphosulfate] results in increased xenobiotic metabolic process] inhibits the reaction [Aroclors promotes the reaction [Methoxychlor inhibits the reaction [Stanozolol binds to and results in increased activity of AR protein]]], in Bone and Bones, Cell Line, Tumor (PMID 29162470)
- [[Aroclors co-treated with Glutathione co-treated with the compound co-treated with Phosphoadenosine Phosphosulfate] results in increased xenobiotic metabolic process] inhibits the reaction [Aroclors promotes the reaction [Norethynodrel binds to and results in increased activity of ESR1 protein]], in Bone and Bones, Cell Line, Tumor (PMID 29162470)
- [[Aroclors co-treated with Glutathione co-treated with the compound co-treated with Phosphoadenosine Phosphosulfate] results in increased xenobiotic metabolic process] inhibits the reaction [Aroclors results in increased susceptibility to Flutamide], in Bone and Bones, Cell Line, Tumor (PMID 29162470)
- [[Aroclors co-treated with Glutathione co-treated with the compound co-treated with Phosphoadenosine Phosphosulfate] results in increased xenobiotic metabolic process] inhibits the reaction [[Aroclors results in increased susceptibility to Flutamide] which results in increased activity of ESR1 protein], in Bone and Bones, Cell Line, Tumor (PMID 29162470)
- [[Aroclors co-treated with Glutathione co-treated with the compound co-treated with Phosphoadenosine Phosphosulfate] results in increased xenobiotic metabolic process] inhibits the reaction [Aroclors results in increased susceptibility to Ketoconazole], in Bone and Bones, Cell Line, Tumor (PMID 29162470)
- [[Aroclors co-treated with Glutathione co-treated with the compound co-treated with Phosphoadenosine Phosphosulfate] results in increased xenobiotic metabolic process] inhibits the reaction [[Aroclors results in increased susceptibility to Ketoconazole] which results in increased activity of ESR1 protein], in Bone and Bones, Cell Line, Tumor (PMID 29162470)
- [[Aroclors co-treated with Glutathione co-treated with the compound co-treated with Phosphoadenosine Phosphosulfate] results in increased xenobiotic metabolic process] inhibits the reaction [Aroclors results in increased susceptibility to Linuron], in Bone and Bones, Cell Line, Tumor (PMID 29162470)
- [[Aroclors co-treated with Glutathione co-treated with the compound co-treated with Phosphoadenosine Phosphosulfate] results in increased xenobiotic metabolic process] inhibits the reaction [[Aroclors results in increased susceptibility to Linuron] which results in increased activity of ESR1 protein], in Bone and Bones, Cell Line, Tumor (PMID 29162470)
- [[Aroclors co-treated with Glutathione co-treated with the compound co-treated with Phosphoadenosine Phosphosulfate] results in increased xenobiotic metabolic process] inhibits the reaction [Aroclors results in increased susceptibility to Spironolactone], in Bone and Bones, Cell Line, Tumor (PMID 29162470)
- [[Aroclors co-treated with Glutathione co-treated with the compound co-treated with Phosphoadenosine Phosphosulfate] results in increased xenobiotic metabolic process] inhibits the reaction [[Aroclors results in increased susceptibility to Spironolactone] which results in increased activity of ESR1 protein], in Bone and Bones, Cell Line, Tumor (PMID 29162470)
- [[Aroclors co-treated with Glutathione co-treated with the compound co-treated with Phosphoadenosine Phosphosulfate] results in increased xenobiotic metabolic process] inhibits the reaction [Aroclors results in increased susceptibility to vinclozolin], in Bone and Bones, Cell Line, Tumor (PMID 29162470)
- [[Aroclors co-treated with Glutathione co-treated with the compound co-treated with Phosphoadenosine Phosphosulfate] results in increased xenobiotic metabolic process] inhibits the reaction [[Aroclors results in increased susceptibility to vinclozolin] which results in increased activity of ESR1 protein], in Bone and Bones, Cell Line, Tumor (PMID 29162470)
- [[Aroclors co-treated with Glutathione co-treated with the compound co-treated with Phosphoadenosine Phosphosulfate] results in increased xenobiotic metabolic process] inhibits the reaction [bisphenol A binds to and results in increased activity of ESR1 protein], in Bone and Bones, Cell Line, Tumor (PMID 29162470)
- [[Aroclors co-treated with Glutathione co-treated with the compound co-treated with Phosphoadenosine Phosphosulfate] results in increased xenobiotic metabolic process] inhibits the reaction [bisphenol A inhibits the reaction [Stanozolol binds to and results in increased activity of AR protein]], in Bone and Bones, Cell Line, Tumor (PMID 29162470)
- [[Aroclors co-treated with Glutathione co-treated with the compound co-treated with Phosphoadenosine Phosphosulfate] results in increased xenobiotic metabolic process] inhibits the reaction [Estradiol binds to and results in increased activity of ESR1 protein], in Bone and Bones, Cell Line, Tumor (PMID 29162470)
- [[Aroclors co-treated with Glutathione co-treated with the compound co-treated with Phosphoadenosine Phosphosulfate] results in increased xenobiotic metabolic process] inhibits the reaction [Genistein binds to and results in increased activity of ESR1 protein], in Bone and Bones, Cell Line, Tumor (PMID 29162470)
- [[Aroclors co-treated with Glutathione co-treated with the compound co-treated with Phosphoadenosine Phosphosulfate] results in increased xenobiotic metabolic process] inhibits the reaction [Hexestrol binds to and results in increased activity of ESR1 protein], in Bone and Bones, Cell Line, Tumor (PMID 29162470)
- [[Aroclors co-treated with Glutathione co-treated with the compound co-treated with Phosphoadenosine Phosphosulfate] results in increased xenobiotic metabolic process] inhibits the reaction [kaempferol binds to and results in increased activity of ESR1 protein], in Bone and Bones, Cell Line, Tumor (PMID 29162470)
- [[Aroclors co-treated with Glutathione co-treated with the compound co-treated with Phosphoadenosine Phosphosulfate] results in increased xenobiotic metabolic process] promotes the reaction [Aroclors inhibits the reaction [4-cumylphenol binds to and results in increased activity of ESR1 protein]], in Bone and Bones, Cell Line, Tumor (PMID 29162470)
- [[Aroclors co-treated with Glutathione co-treated with the compound co-treated with Phosphoadenosine Phosphosulfate] results in increased xenobiotic metabolic process] promotes the reaction [Aroclors inhibits the reaction [4-tert-octylphenol binds to and results in increased activity of ESR1 protein]], in Bone and Bones, Cell Line, Tumor (PMID 29162470)
- [[Aroclors co-treated with Glutathione co-treated with the compound co-treated with Phosphoadenosine Phosphosulfate] results in increased xenobiotic metabolic process] promotes the reaction [Aroclors inhibits the reaction [butylbenzyl phthalate binds to and results in increased activity of ESR1 protein]], in Bone and Bones, Cell Line, Tumor (PMID 29162470)
- [[Aroclors co-treated with Glutathione co-treated with the compound co-treated with Phosphoadenosine Phosphosulfate] results in increased xenobiotic metabolic process] promotes the reaction [Aroclors inhibits the reaction [ethyl-p-hydroxybenzoate binds to and results in increased activity of ESR1 protein]], in Bone and Bones, Cell Line, Tumor (PMID 29162470)
- [[Aroclors co-treated with Glutathione co-treated with the compound co-treated with Phosphoadenosine Phosphosulfate] results in increased xenobiotic metabolic process] promotes the reaction [Aroclors inhibits the reaction [Testosterone inhibits the reaction [Stanozolol binds to and results in increased activity of ESR1 protein]]], in Bone and Bones, Cell Line, Tumor (PMID 29162470)

Compound: Uridine Diphosphate Glucuronic Acid (MeSH D014535)
